Organism: Homo sapiens

Complexes listed under this subunit:
GDF11, [this subunit] [PDB; PDB:7mrz]
NODAL_receptor_IbIIa_TDGF1: CRIPTO, ACVR2A, [this subunit] [CellPhoneDB]
NODAL_receptor_IbIIa_CFC1: CFC1, ACVR2A, [this subunit] [CellChatDB, CellPhoneDB]
ACVR_1B2A_receptor: ACVR2A, [this subunit] [CellChatDB, CellPhoneDB, Cellinker, ICELLNET, KEGG-MEDICUS; PMID 8622651, 22710174, 27481709, 17878607, 8721982]
HT_SC_Cluster185: EPHB6, PPP6R2, EPHA1, EPHA2, EPHA3, EPHA8, EPHB2, TIE1, [this subunit], EPHB3, EPHA5, EPHB4, EPHB1, EPHA4, TEK, TYRO3, EPHA7, PPP6R3, EPHA10, EPHA6, PPP6R1 [Compleat]

Subunit: ACVR1B